SynGO synapse annotation of Pum2
GO-CAM causal activity model. Organism: Rattus norvegicus.
Rationale: Figure 1c: Pum2 localizes within the dendritic compartment of mature hippocampal neuronal cultures. Figure 3b: "Pum2 is found in the dendritic shaft within close proximity of the base of dendritic spines. Immunostaining for Pum2 (red) and the postsynaptic marker PSD95 (green) demonstrates close apposition of PSD95 puncta and Pum2 particles" Figure 4b: "Dendritic Pum2 puncta contain mRNA. Immunostaining for Pum2 (green) was combined with FISH using an oligo-dT probe to detect mRNA. Pum2-containing puncta showed strong colocalization with mRNA(red). Some Pum2 puncta did not contain mRNA(arrows),whereas all mRNA contained Pum2(arrowheads).". Experimental description: M&M: "Rat hippocampal neurons were cultured and transiently transfected as described by Goetze et al. (2004)" antibody: rabbit polyclonal anti-Pum2 antibodies (dilution, 1:2000; Acris, Hiddenhausen, Germany)
Gene products: Pum2

Annotated activities:
1. activity of Pum2 [PMID 16775137]
   occurs in: postsynapse (part of glutamatergic synapse (part of hippocampal formation)) [PMID 16775137]